# HMGXB4
Organism: Homo sapiens
Identifier: Q9UGU5
Protein name: HMG domain-containing protein 4

Regulation collected from pathway and interaction resources:
1. SRF (Serum response factor) induces transcription of HMGXB4 [ENCODE-proximal, TRRUST, DoRothEA confidence D; PMID 20511232]

Intercellular roles and location: intracellular